Pathway figure: The role of retinoid inhibition of rod CNG channels
Paper: All-trans-retinal shuts down rod cyclic nucleotide-gated ion channels: A novel role for photoreceptor retinoids in the response to bright light?. Dylan M. Dean, et al. Proc Natl Acad Sci U S A. 2002 Jun 11;99(12):8372-8377. PMC123074, Figure 6

Caption: Model for the role of retinoid inhibition of rod CNG channels. The visual transduction pathway in photoreceptors, including two modes of positive feedback involving the all-trans-retinal liberated from rhodopsin following photoisomerization. Evidence suggests that all-trans-retinal can reenter the binding pocket in the opsin protein and stimulate transduction through a noncovalent interaction (). We suggest that the inhibitory effect of all-trans-retinal on the cGMP-gated channel may also contribute to channel closure under certain circumstances, perhaps during the response to bright light.
